Organism: Bos taurus
Type: enzyme
General function: Involved in sugar binding

Associated metabolites
Sucrose

Protein: Galectin 9 short isoform (gene LGALS9, UniProt Q5E9E0, BMDBP02049)